Computational framework for developing molecular connectivity maps
Systems biological approach on neurological disorders: a novel molecular connectivity to aging and psychiatric diseases. Shiek SSJ Ahmed, et al. BMC Syst Biol. 2011;5:6-6. PMC3033822, F1

Computational framework for developing molecular connectivity maps. The framework consists of three major components: disease protein network, disease-disease network and disease biomarker network. The first component takes the inputs from database and literature and outputs a disease protein network (DPN). The second component takes the input from DPN and generates the output of positively scored disease-disease network (DDN) using scoring algorithm. Further, the second component was used to generate sub-component of common pathway network (CPN). The final disease biomarker network (DBN) component was generated from DPN showing proteins specific to diseases.
